MNXR94800: 2 hexaprenyl 3 methyl 5 hydroxy 6 methoxy 1 4 benzoquinone methyltransferase mitochondrial

Reaction: S-adenosyl-L-homocysteine (MNXM1102167) + ubiquinone-6 (MNXM1371361) = S-adenosyl-L-methionine (MNXM1363767) + 2 hexaprenyl 3 methyl 5 hydroxy 6 methoxy 1 4 benzoquinone (MNXM147696)
Not balanced or not checked.
Compounds:
- S-adenosyl-L-homocysteine (MNXM1102167; chebi:57856), C14H20N6O5S, charge 0, SMILES NC1=NC=NC2=C1N=CN2[C@@H]1O[C@H](CSCC[C@H]([NH3+])C(=O)[O-])[C@@H](O)[C@H]1O
- ubiquinone-6 (MNXM1371361; chebi:52971), C39H58O4, charge 0, SMILES COC1=C(OC)C(=O)C(C/C=C(\C)CC/C=C(\C)CC/C=C(\C)CC/C=C(\C)CC/C=C(\C)CCC=C(C)C)=C(C)C1=O
- S-adenosyl-L-methionine (MNXM1363767; chebi:59789), C15H23N6O5S, charge 1, SMILES C[S+](CC[C@H]([NH3+])C(=O)[O-])C[C@H]1O[C@@H](N2C=NC3=C2N=CN=C3N)[C@H](O)[C@@H]1O
- 2 hexaprenyl 3 methyl 5 hydroxy 6 methoxy 1 4 benzoquinone (MNXM147696; biggM:2hpmhmbq)

The same reaction in each source database:
- BiGG 2HMHMBQMTm (2 hexaprenyl 3 methyl 5 hydroxy 6 methoxy 1 4 benzoquinone methyltransferase mitochondrial): S-Adenosyl-L-homocysteine + H+ + Ubiquinone 6 C39H58O4 = 2 hexaprenyl 3 methyl 5 hydroxy 6 methoxy 1 4 benzoquinone C38H56O4 + S-Adenosyl-L-methionine
